iECO111_1330: Histidine metabolism
Organism: Escherichia coli O111:H- str. 11128
1 reaction.

reaction | equation | compartment | EC | gene rule | PMID
URCN: Urocanase | H2O + Urocanate => 4-Imidazolone-5-propanoate | cytosol | 4.2.1.49 | - | - Closed in the default model.